Participants:
- 7-chlorotetracycline [chlortetracycline(1−)]: CHEBI:133598; formula C22H22ClN2O8, charge -1; SMILES C[NH+](C)[C@@H]1C([O-])=C(C(N)=O)C(=O)[C@@]2(O)C(O)=C3C(=O)c4c([O-])ccc(Cl)c4[C@@](C)(O)[C@H]3C[C@@H]12
- NADPH [NADPH(4−)]: CHEBI:57783; formula C21H26N7O17P3, charge -4; SMILES NC(=O)C1=CN([C@@H]2O[C@H](COP(=O)([O-])OP(=O)([O-])OC[C@H]3O[C@@H](n4cnc5c(N)ncnc54)[C@H](OP(=O)([O-])[O-])[C@@H]3O)[C@@H](O)[C@H]2O)C=CC1
- O2 [dioxygen]: CHEBI:15379; formula O2, charge 0; SMILES O=O
- H(+) [hydron]: CHEBI:15378; formula H, charge 1; SMILES [H+]
- (1S,10S,10aS)-3-(CONH2)-9-Cl-1-(Me2N)-3,3a,4,10-(HO)4-10-Me-2,5-dioxo-1H,10aH,11H,11aH-cyclopenta[b]anthracen-6-olate: CHEBI:144647; formula C21H22ClN2O8, charge -1; SMILES CN(C)[C@@H]1C(=O)C(O)(C(N)=O)C2(O)C(O)=C3C(=O)c4c([O-])ccc(Cl)c4[C@@](C)(O)[C@H]3CC12
- CO [carbon monoxide]: CHEBI:17245; formula CO, charge 0; SMILES [C-]#[O+]
- NADP(+) [NADP(3−)]: CHEBI:58349; formula C21H25N7O17P3, charge -3; SMILES NC(=O)c1ccc[n+]([C@@H]2O[C@H](COP(=O)([O-])OP(=O)([O-])OC[C@H]3O[C@@H](n4cnc5c(N)ncnc54)[C@H](OP(=O)([O-])[O-])[C@@H]3O)[C@@H](O)[C@H]2O)c1
- H2O [water]: CHEBI:15377; formula H2O, charge 0; SMILES O
Reaction SMILES (left to right): [H][C@]12C[C@@]3([H])[C@H]([NH+](C)C)C([O-])=C(C(N)=O)C(=O)[C@@]3(O)C(O)=C1C(=O)C1=C([O-])C=CC(Cl)=C1[C@@]2(C)O.NC(=O)C1=CN([C@@H]2O[C@H](COP(=O)([O-])OP(=O)([O-])OC[C@H]3O[C@@H](N4C=NC5=C4N=CN=C5N)[C@H](OP(=O)([O-])[O-])[C@@H]3O)[C@@H](O)[C@H]2O)C=CC1.O=O.[H+]>>[H][C@]12CC3[C@H](N(C)C)C(=O)C(O)(C(N)=O)C3(O)C(O)=C1C(=O)C1=C([O-])C=CC(Cl)=C1[C@@]2(C)O.[C-]#[O+].NC(=O)C1=CC=C[N+]([C@@H]2O[C@H](COP(=O)([O-])OP(=O)([O-])OC[C@H]3O[C@@H](N4C=NC5=C4N=CN=C5N)[C@H](OP(=O)([O-])[O-])[C@@H]3O)[C@@H](O)[C@H]2O)=C1.[H]O[H]
Status: approved, chemically balanced.

Enzymes curated in Swiss-Prot (3 proteins, 2 organisms):
- Unknown prokaryotic organism: tet(50), Flavin-dependent monooxygenase (A0A059WYP6; curator inference; PMID:28481346); tet(55), Flavin-dependent monooxygenase (A0A0H4TXY1; experimental; PMID:28481346)
- Legionella longbeachae serogroup 1 (strain NSW150): tet(56), Flavin-dependent monooxygenase (D3HKY4; curator inference; PMID:28481346)

Literature: PMID:28481346

These participants make up RHEA:61456: 7-chlorotetracycline + NADPH + O2 + H(+) = (1S,10S,10aS)-3-(CONH2)-9-Cl-1-(Me2N)-3,3a,4,10-(HO)4-10-Me-2,5-dioxo-1H,10aH,11H,11aH-cyclopenta[b]anthracen-6-olate + CO + NADP(+) + H2O
Specific form of: a tetracycline + NADPH + O2 + H(+) = a (1S,10aS)-3-(CONH2)-1-(Me2N)-3,3a,4,6-(HO)4-2,5-dioxo-1H,10aH,11H,11aH-cyclopenta[b]anthracene + CO + NADP(+) + H2O (RHEA:61564)
